MNXR154615: Efflux of AM1c4N9-cyclosporine into bile

Reaction: H(+) [side 1] + ADP [side 1] + AM1c4N9 (cyclosporine) [side 2] + phosphate [side 1] = ATP [side 1] + AM1c4N9 (cyclosporine) [side 1] + H2O [side 1]
Mass and charge balanced. Transport between compartments.

The same reaction in each source database:
- BiGG AM1C4N9CSteb (Efflux of AM1c4N9-cyclosporine into bile): ADP C10H12N5O10P2 [cytosol] + H+ [cytosol] + Phosphate [cytosol] + AM1c4N9 (cyclosporine) [extracellular] = ATP C10H12N5O13P3 [cytosol] + H2O H2O [cytosol] + AM1c4N9 (cyclosporine) [cytosol]
- VMH AM1C4N9CSteb: Water [cytosol] + ATP [cytosol] + AM1c4N9 (cyclosporine) [cytosol] => h [cytosol] + ADP [cytosol] + hydrogenphosphate [cytosol] + AM1c4N9 (cyclosporine) [extracellular]
